MNXR181793: aldehyde dehydrogenase [NAD(P)+]

Reaction: fluoroacetate + 2 H(+) + NADPH = fluoroacetaldehyde + NADP(+) + H2O
Mass and charge balanced.
Compounds:
- fluoroacetate (MNXM1475; chebi:18172), C2H2FO2, charge -1, SMILES O=C([O-])CF
- H(+) (MNXM1; mnx:PROTON), H, charge 1, SMILES [H+]
- NADPH (MNXM738702; chebi:57783), C21H26N7O17P3, charge -4, SMILES NC(=O)C1=CN([C@@H]2O[C@H](COP(=O)([O-])OP(=O)([O-])OC[C@H]3O[C@@H](N4C=NC5=C4N=CN=C5N)[C@H](OP(=O)([O-])[O-])[C@@H]3O)[C@@H](O)[C@H]2O)C=CC1
- fluoroacetaldehyde (MNXM2121; chebi:14272), C2H3FO, charge 0, SMILES O=CCF
- NADP(+) (MNXM5; chebi:58349), C21H25N7O17P3, charge -3, SMILES NC(=O)C1=CC=C[N+]([C@@H]2O[C@H](COP(=O)([O-])OP(=O)([O-])OC[C@H]3O[C@@H](N4C=NC5=C4N=CN=C5N)[C@H](OP(=O)([O-])[O-])[C@@H]3O)[C@@H](O)[C@H]2O)=C1
- H2O (WATER; mnx:WATER), H2O, charge 0, SMILES [H]O[H]
EC numbers: 1.2.1.5 (aldehyde dehydrogenase [NAD(P)(+)])

The same reaction in each source database:
- ModelSEED rxn36476 (aldehyde dehydrogenase [NAD(P)+]; ALDEHYDE-DEHYDROGENASE-NADORNOP+-RXN.c.metaexp.CPD-12708_CPD-12709_NADP_NADPH; ALDH; aldehyde:NAD(P)+ oxidoreductase): H2O + NADP + Fluoroacetaldehyde = NADPH + 2 H+ + HFA
